Organism: Mycobacterium abscessus ATCC 19977
Source: RegPrecise 3
Regulator type: Transcription factor
Regulation mode: repressor
Size: 4 genes in 2 operons
Method: comparative genomics reconstruction; positions are relative to the first gene's start codon

Regulated operons:
Operon nrdH-nrdI-nrdE
  Sites: TCAGAACATCTTGTAT at -220 (score 4.9); ACACTAGGTGTAGTGT at -188 (score 5.2)
  nrdH (MAB_3415c): Glutaredoxin-like protein NrdH, required for reduction of Ribonucleotide reductase class Ib
  nrdI (MAB_3414c): Ribonucleotide reduction protein NrdI
  nrdE (MAB_3413c): Ribonucleotide reductase of class Ib (aerobic), alpha subunit (EC 1.17.4.1)
Operon nrdF
  Sites: CCACAACACGTTGTGT at -105 (score 4.8); CCCCTAGGGGTAGTGT at -73 (score 4.8)
  nrdF (MAB_3404c): Ribonucleotide reductase of class Ib (aerobic), beta subunit (EC 1.17.4.1)

Regulon: NrdR regulon
Biological process: Deoxyribonucleotide biosynthesis
Effector: Deoxyribonucleotides
Regulator family: NrdR
Regulator locus tag: MAB_3036c
Regulog: NrdR - Mycobacteriaceae
